Reaction: H2O + Benzyloxycarbonyl-Phe-Leu-Ala <-> Leu-Ala + Benzyloxycarbonyl-Phe (SABIO-RK)
MetaNetX Reaction: MNXR132306

Bacillus subtilis: bacillolysin (EC 3.4.24.28), nprE (P68736). Source: Cumulative stabilizing effects of glycine to alanine substitutions in Bacillus subtilis neutral protease (PMID 1438165).
  H2O + Benzyloxycarbonyl-Phe-Leu-Ala => Leu-Ala + Benzyloxycarbonyl-Phe; rate law Michaelis-Menten; recombinant; pH 7, 37 °C; kcat/Km(Benzyloxycarbonyl-Phe-Leu-Ala) 1.418e+06 M^-1 s^-1, kcat 1986 s^-1, concentration(Benzyloxycarbonyl-Phe-Leu-Ala) 0.0002 to 0.02 M, Km(Benzyloxycarbonyl-Phe-Leu-Ala) 0.0014 M, concentration(unknown compound) 4e-05 to 0.005 mg/ml
  Benzyloxycarbonyl-Phe-Leu-Ala + H2O => Benzyloxycarbonyl-Phe + Leu-Ala
Bacillus thermoproteolyticus: thermolysin (EC 3.4.24.27), npr (P00800). Source: Thermolysin: kinetic study with oligopeptides (PMID 4993757).
  Benzyloxycarbonyl-Phe-Leu-Ala + H2O => Benzyloxycarbonyl-Phe + Leu-Ala; rate law Michaelis-Menten; pH 7, 40 °C; Km(Benzyloxycarbonyl-Phe-Leu-Ala) 0.00058 M, kcat 398.3 s^-1, concentration(Benzyloxycarbonyl-Phe-Leu-Ala) 0 to 0.025 M, concentration(unknown compound) 0.0004 mg/ml, kcat/Km(Benzyloxycarbonyl-Phe-Leu-Ala) 6.78e+05 M^-1 s^-1
  H2O + Benzyloxycarbonyl-Phe-Leu-Ala => Benzyloxycarbonyl-Phe + Leu-Ala; rate law Michaelis-Menten; pH 7, 40 °C; kcat 416 s^-1, concentration(Benzyloxycarbonyl-Phe-Leu-Ala) 0.0025 M, concentration(unknown compound) 0.0004 mg/ml, kcat/Km(Benzyloxycarbonyl-Phe-Leu-Ala) 5.778e+05 M^-1 s^-1, Km(Benzyloxycarbonyl-Phe-Leu-Ala) 0.00072 M